The 5-HT3 (Serotonin) Receptor Nanopore (SR-NP) Family (TC 1.D.137)
============================================================

Transporter Classification Database family. Class 1: Channels/Pores; subclass 1.D: Non-Ribosomally Synthesized Channels.

The 5-HT3 (Serotonin) Receptor Nanopore (SR-NP) Family The 5-HT3 (serotonin) receptor has been inserted into an artificial membrane an functions has a manipulatable nanopore, responsive to the transmembrane electrical potential (Klesse et al. 2020). These investigators examined the influence of a transmembrane voltage on the hydrophobic gating of nanopores using molecular dynamics simulations. They observed electric field-induced wetting of a hydrophobic gate in a biologically inspired model nanopore based on the 5-HT3 receptor (TC# 1.A.9.2.1) in its closed state, with a field of at least 100 mV/nm (corresponding to a supra-physiological potential difference of approximately 0.85 V across the membrane) required to hydrate the pore. An unequal distribution of charged residues can generate an electric field intrinsic to the nanopore which, depending on its orientation, can alter the effect of the external field, thus making the wetting response asymmetric. This wetting response could be described by a simple model based on water surface tension, the volumetric energy contribution of the electric field, and the influence of charged amino acids lining the pore. The electric field response was used to determine time constants characterizing the phase transitions of water confined within the nanopore, revealing liquid-vapor oscillations on a time scale of approximately 5 ns. This time scale was largely independent of the water model employed and was similar for different sized pores representative of the open and closed states of the pore. The threshold voltage required for hydrating a hydrophobic gate depends on the orientation of the electric field. These studies provide an attractive perspective for the design of rectifying artificial nanopores (Klesse et al. 2020).